Diagram of the Esp two-component pathway
Two-Component Signal Transduction Systems That Regulate the Temporal and Spatial Expression of Myxococcus xanthus Sporulation Genes. Zaara Sarwar, et al. J Bacteriol. 2016 Feb 1;198(3):377-385. PMC4719452, F4

Diagram of the Esp two-component pathway. Esp is a complex two-component pathway that regulates the timing of sporulation (, , ). This two-component pathway consists of the following proteins: the cytoplasmic EspA and membrane-bound EspC hybrid histidine kinases, which contain a histidine kinase transmitter domain and a response regulator receiver domain, the serine/threonine protein kinases called PktA5 and PktB8, and the putative EspB oligopeptide transport membrane protein. Several lines of evidence indicate that EspA and EspC form a signaling unit; EspA performs autophosphorylation via its transmitter domain and then transfers a phosphoryl group to its receiver domain and the receiver domain of EspC (). It has been proposed that EspB, PktA5, and PktB8 work together to modulate the activity of EspA (, ). It is believed that the EspAC signaling unit directly or indirectly inhibits the accumulation of MrpC, which is a positive regulator of sporulation, until the proper time in fruiting body development (). SD, sensor domain; DHp, dimerization and histidine phosphorylation domain; CA, catalytic and ATP binding domain; REC, receiver domain.
